Reaction class: C1x-C8x:*-*:C1y+C8y-C8x+C8y; C1y-C8x:C6a-*:C1x+N1x-C8x+N4x
KEGG reaction class RC01231 (atom-type changes at the reaction centre, the different atoms and the matched atoms)

Substrate-product pairs
5,6-Dihydroxyindole / 2-Carboxy-2,3-dihydro-5,6-dihydroxyindole

Reactions
5,6-Dihydroxyindole + CO2 <=> 2-Carboxy-2,3-dihydro-5,6-dihydroxyindole (R04885)
